MNXR136082: 3',5'-cyclic-nucleotide phosphodiesterase 2

Reaction: CMP (MNXM1103302) + H(+) (MNXM1) = 3',5'-cyclic CMP (MNXM3162) + H2O (WATER)
Mass and charge balanced.
Compounds:
- CMP (MNXM1103302; chebi:60377), C9H12N3O8P, charge -2, SMILES NC1=NC(=O)N([C@@H]2O[C@H](COP(=O)([O-])[O-])[C@@H](O)[C@H]2O)C=C1
- H(+) (MNXM1; mnx:PROTON), H, charge 1, SMILES [H+]
- 3',5'-cyclic CMP (MNXM3162; chebi:58003), C9H11N3O7P, charge -1, SMILES NC1=NC(=O)N([C@@H]2O[C@@H]3COP(=O)([O-])O[C@H]3[C@H]2O)C=C1
- H2O (WATER; mnx:WATER), H2O, charge 0, SMILES [H]O[H]

The same reaction in each source database:
- Rhea 72675: 3',5'-cyclic CMP + H2O = CMP + H(+)
- ModelSEED rxn09559 (3',5'-cyclic-nucleotide phosphodiesterase 2; PDE2_5): H2O + 3',5'-Cyclic CMP = CMP + H+
